Pathway figure: Recent findings on the cellular and molecular mechanisms of action of novel food-derived antihypertensive peptides
Paper: Recent findings on the cellular and molecular mechanisms of action of novel food-derived antihypertensive peptides. Innocent U. Okagu, et al. Food Chem (Oxf). 2022 Jul 30;4:100078. PMC8991738, F3
Possible Homo sapiens genes, matched automatically to the figure's text: ITPKB, PIK3CA, PIK3CB, PIK3CD, PIK3CG, PIK3R3, PIK3R4, PIK3R5, PIK3R6, PIK3R1, PIK3R2, AKT1, AKT2, AKT3, NOS3, ENO4, PRKG1, MYH14, MYO6, MYO10, MYO16, MYO19, MYH1, MYH10, MYH11, MYH13, MYH15, MYH16, MYH2, MYH3, MYH4, MYH6, MYH7, MYH7B, MYH8, MYH9, MYO1A, MYO1B, MYO1C, MYO1D, MYO1E, MYO1F, MYO1G, MYO1H, MYO3A, MYO3B, MYO5A, MYO5B, MYO5C, MYO7A, MYO7B, MYO9A, MYO9B, MYO15A, MYO15B, MYO18A, MYO18B, MYL1, MYL3, MYL4, MYL6, MYL6B, MYL10, MYL12A, MYL12B, MYL2, MYL5, MYL7, MYL9, MYL11, CAMK2G

Caption: Mechanism of antihypertensive properties of peptides by attenuating insulin resistance via IP3K/Akt signaling pathway. AHPs is proposed to increase the gene expression and enzyme activity of phosphatidylinositiol-3-phosphate kinase (IP3K) through its activator- a membrane bound G-protein coupled subclass receptor. IP3K activates protein kinase B (Akt) by phosphorylation of Ser473 in its catalytic site while Akt activates endothelial nitric oxide synthase (eNOS) by phosphorylation of its catalytic residue (Ser1177 or Ser1179 depending on the specie). Similarly, the AHPs blocks L-type Ca2+ channel which increases intracellular concentration of Ca2+ that associates with calmodulin (Cd) to form Ca2+-Cd complex which initiates contraction by depleting NO availability via inhibition of eNOS. Active eNOS synthesizes nitric oxide (NO) from L-arginine, and NO activates soluble guanylyl cyclase to convert guanosine triphosphate (GTP) to 5’-cylic guanosine monophosphate (cGMP). On binding to its site on protein kinase-G (PK-G), cGMP activates PK-G to phosphorylate and activate myosin phosphatase (myosin-P). Activate myosin-P dephosphorylates myosin and induce the relaxation of vascular endothelial smooth muscle, hence, reduction in blood pressure.
